Protamine sulfate (JP18/USP/INN)
KEGG drug D02224

## Efficacy
  Neutralizer (heparin)

## Interactions
  Drug interaction

## Classification
  Anatomical Therapeutic Chemical (ATC) classification > V VARIOUS > V03 ALL OTHER THERAPEUTIC PRODUCTS > V03A ALL OTHER THERAPEUTIC PRODUCTS > V03AB Antidotes > V03AB14 Protamine
  Therapeutic category of drugs in Japan > 3  Agents affecting metabolism > 33  Blood and body fluid agents > 339  Miscellaneous > 3391  Protamines
  Drugs listed in the Japanese Pharmacopoeia > Chemicals

## Comment
  Treatment of heparin overdosage
  Therapeutic category: 3391
  ATC code: V03AB14
  Chemical structure group: DG01154
  Product (DG01154): D02224<JP/US>

## Cross-references
  CAS: 9009-65-8
  PubChem: 7849283
